icotinib
Homo sapiens, Comparative Toxicogenomics Database, MeSH C531470

Icotinib results in decreased expression of protein:
- SQSTM1 (PMID 27639429)

Interactions in context:
- EGFR gene mutant form promotes the reaction [icotinib results in increased cleavage of and results in increased activity of CASP3 protein] (PMID 27639429)
- icotinib results in increased cleavage of and results in increased activity of CASP3 protein (PMID 27639429)
- EGFR gene mutant form promotes the reaction [icotinib results in decreased expression of SQSTM1 protein] (PMID 27639429)
- EGFR gene mutant form results in increased susceptibility to icotinib (PMID 27639429)

Effects on cell and tissue processes:
- EGFR gene mutant form promotes the reaction [icotinib results in increased positive regulation of autophagosome assembly], in Lung, Epithelial Cells, Cell Line, Tumor (PMID 27639429)
- icotinib results in increased positive regulation of autophagosome assembly, in Lung, Epithelial Cells, Cell Line, Tumor (PMID 27639429)
- EGFR gene mutant form promotes the reaction [icotinib promotes the reaction [Chloroquine results in decreased positive regulation of autophagosome maturation]], in Lung, Epithelial Cells, Cell Line, Tumor (PMID 27639429)
- icotinib promotes the reaction [Chloroquine results in decreased positive regulation of autophagosome maturation], in Lung, Epithelial Cells, Cell Line, Tumor (PMID 27639429)
- EGFR gene mutant form promotes the reaction [icotinib results in increased positive regulation of cell death], in Lung, Epithelial Cells, Cell Line, Tumor (PMID 27639429)
- icotinib results in increased positive regulation of cell death, in Lung, Epithelial Cells, Cell Line, Tumor (PMID 27639429)
